Category: ecm
Organism: Homo sapiens
Source: UniProt_location, functional category of intercellular communication

Members (264):
ACAN, ADAMTS1, ADAMTS10, ADAMTS12, ADAMTS14, ADAMTS15, ADAMTS16, ADAMTS17, ADAMTS18, ADAMTS19, ADAMTS2, ADAMTS20, ADAMTS3, ADAMTS4, ADAMTS5, ADAMTS6, ADAMTS7, ADAMTS8, ADAMTS9, ADAMTSL1, ADAMTSL3, ADAMTSL4, ADAMTSL5, AGRN, AMBN, AMBP, AMELX, AMELY, ANGPTL4, ANXA2, ANXA2P2, APOE, ASPN, BCAN, BGN, BMP1, BMP4, C6orf15, CALR, CCDC80, CCN2, CHAD, CHADL, CILP, CILP2, CLIC3, CNMD, COCH, COL10A1, COL11A1
COL11A2, COL12A1, COL14A1, COL15A1, COL16A1, COL18A1, COL19A1, COL1A1, COL1A2, COL21A1, COL22A1, COL24A1, COL26A1, COL27A1, COL28A1, COL2A1, COL3A1, COL4A1, COL4A2, COL4A3, COL4A4, COL4A5, COL4A6, COL5A1, COL5A2, COL5A3, COL6A1, COL6A2, COL6A3, COL6A5, COL6A6, COL7A1, COL8A1, COL8A2, COL9A1, COL9A2, COL9A3, COMP, CPA6, CPZ, CRTAC1, CRTAP, CTHRC1, DCN, DMP1, DPT, DSPP, ECM1, ECM2, EFEMP1
EFEMP2, EGFL6, EGFLAM, ELN, EMID1, EMILIN1, EMILIN2, EMILIN3, ENAM, EPYC, EYS, FBLN1, FBLN2, FBLN5, FBLN7, FBN3, FLRT2, FMOD, FN1, FREM1, FREM3, GFOD2, HAPLN1, HAPLN2, HAPLN3, HAPLN4, HMCN1, HMCN2, HPSE2, HSPG2, IMPG1, IMPG2, KAZALD1, KERA, LAD1, LAMA1, LAMA2, LAMA3, LAMA4, LAMA5, LAMB1, LAMB2, LAMB3, LAMB4, LAMC1, LAMC2, LAMC3, LGALS1, LGALS3BP, LOXL1
LOXL2, LPL, LTBP1, LTBP2, LTBP3, LTBP4, LUM, MAMDC2, MATN1, MEPE, MFAP2, MFAP4, MFAP5, MMP1, MMP10, MMP11, MMP12, MMP13, MMP17, MMP19, MMP2, MMP20, MMP25, MMP26, MMP28, MMP3, MMP7, MMP8, MMP9, MMRN2, MYOC, NID1, NID2, NPNT, NTN3, NTN4, NYX, OGN, OMD, OPTC, OTOA, OTOL1, P3H1, PODN, PODNL1, POSTN, PRELP, PRSS36, PXDN, RBP3
RELN, RPTN, RTBDN, SBSPON, SFTPA1, SFTPA2, SFTPD, SMOC1, SMOC2, SNED1, SNORC, SOST, SPARC, SPARCL1, SPOCK1, SPOCK2, SPOCK3, SPON1, SPON2, TECTA, TECTB, TFF3, TGFB1, TGFB2, TGFB3, TGFBI, TGFBR3, TGM2, THBS1, THBS4, THSD4, TIMP3, TINAG, TNC, TNN, TNR, TNXB, UCMA, VCAN, VIT, VWA1, VWC2, VWF, WNT1, WNT10A, WNT10B, WNT11, WNT16, WNT2, WNT2B
WNT3, WNT3A, WNT4, WNT5A, WNT5B, WNT6, WNT7A, WNT7B, WNT8A, WNT8B, WNT9A, WNT9B, ZG16, ZPLD1